# pituitary adenylate cyclase-activating polypeptide
KEGG ortholog K05262
Symbol: ADCYAP

[Pathways]
- cAMP signaling pathway (map04024)
- Neuroactive ligand-receptor interaction (map04080)
- Circadian entrainment (map04713)
- map04900 (map04900)
- Insulin secretion (map04911)
- Renin secretion (map04924)

[Functional classification]
- KEGG Orthology (KO) > Brite Hierarchies > Protein families: signaling and cellular processes > Cytokines and neuropeptides
- Cytokines and neuropeptides > Neuropeptides > GPCR binding

[Genes in model organisms]
- Homo sapiens (human): ADCYAP1
- Mus musculus (house mouse): Adcyap1
- Rattus norvegicus (rat): Adcyap1
- Danio rerio (zebrafish): adcyap1a, adcyap1b

[Cross-references]
- GO: 0016521

[References]
- Vaudry D et al. Pituitary adenylate cyclase-activating polypeptide and its receptors: 20 years after the discovery. Pharmacol Rev 61:283-357 (2009) doi:10.1124/pr.109.001370
